Other reactions (part 34 of 36)

ModelSEED model template for human. Each reaction is followed by the functional roles that bring it into a model.

L-2-Lysophosphatidylethanolamine + coniferonyl-coa <=> CoA + phosphatidylethanolamine (18:0/18:4(5Z,9Z,12Z,15Z)) (rxn35145; gapfilling)
Oleoyl-CoA + 1-Acyl-sn-glycero-3-phosphoethanolamine (18:1(11Z)) => CoA + phosphatidylethanolamine (18:1(11Z)/18:1(9Z)) (rxn35146; gapfilling)
1-Acyl-sn-glycero-3-phosphoethanolamine (18:1(11Z)) + linoleic coenzyme A => CoA + phosphatidylethanolamine (18:1(11Z)/18:2(9Z,12Z)) (rxn35147; gapfilling)
1-Acyl-sn-glycero-3-phosphoethanolamine (18:1(11Z)) + pinolenyl-coa => CoA + phosphatidylethanolamine (18:1(11Z)/18:3(5Z,9Z,12Z)) (rxn35148; gapfilling)
1-Acyl-sn-glycero-3-phosphoethanolamine (18:1(11Z)) + coniferonyl-coa => CoA + phosphatidylethanolamine (18:1(11Z)/18:4(5Z,9Z,12Z,15Z)) (rxn35149; gapfilling)
Oleoyl-CoA + 1-Acyl-sn-glycero-3-phosphoethanolamine (18:1(9Z)) => CoA + phosphatidylethanolamine (18:1(9Z)/18:1(9Z)) (rxn35150; gapfilling)
1-Acyl-sn-glycero-3-phosphoethanolamine (18:1(9Z)) + linoleic coenzyme A => CoA + phosphatidylethanolamine (18:1(9Z)/18:2(9Z,12Z)) (rxn35151; gapfilling)
1-Acyl-sn-glycero-3-phosphoethanolamine (18:1(9Z)) + pinolenyl-coa => CoA + phosphatidylethanolamine (18:1(9Z)/18:3(5Z,9Z,12Z)) (rxn35152; gapfilling)
1-Acyl-sn-glycero-3-phosphoethanolamine (18:1(9Z)) + coniferonyl-coa => CoA + phosphatidylethanolamine (18:1(9Z)/18:4(5Z,9Z,12Z,15Z)) (rxn35153; gapfilling)
L-Inositol + CDP-1-(9Z)-octadecenoyl,2-hexadecanoyl-sn-glycerol => CMP + 2 H+ + 1-Phosphatidyl-D-myo-inositol (1-(11Z)-octadecenoyl,2-hexadecanoyl, 18:1(11Z)/16:0) (rxn35155; gapfilling)
L-Inositol + CDP-1-(11Z)-octadecenoyl,2-hexadecanoyl-sn-glycerol => CMP + 2 H+ + 1-Phosphatidyl-D-myo-inositol (1-(9Z)-octadecenoyl,2-hexadecanoyl, 18:1(9Z)/16:0) (rxn35156; gapfilling)
PPi + CDP-1-(9Z)-octadecenoyl,2-hexadecanoyl-sn-glycerol => CTP + 3 H+ + 1-(11Z)-octadecenoyl,2-hexadecanoyl-sn-glycerol 3-phosphate (rxn35157; gapfilling)
PPi + CDP-1-(11Z)-octadecenoyl,2-hexadecanoyl-sn-glycerol => CTP + 3 H+ + 1-(9Z)-octadecenoyl,2-hexadecanoyl-sn-glycerol 3-phosphate (rxn35159; gapfilling)
CMP + H+ + phosphatidylethanolamine (18:0/18:1(9Z)) => CDPethanolamine + 1,2-Diacyl-sn-glycerol (1-octadecanoyl,2-(9Z)-octadecenoyl, 18:0/18:1(9Z)) (rxn35161; gapfilling)
CMP + H+ + phosphatidylethanolamine (18:1(11Z)/18:1(9Z)) => CDPethanolamine + 1,2-Diacyl-sn-glycerol (1-(11Z)-octadecenoyl,2-(9Z)-octadecenoyl, 18:1(11Z)/18:1(9Z)) (rxn35162; gapfilling)
CMP + H+ + phosphatidylethanolamine (18:1(9Z)/18:1(9Z)) => CDPethanolamine + 1,2-Diacyl-sn-glycerol (1,2-di-(9Z)-octadecenoyl, 18:1(9Z)/18:1(9Z)) (rxn35163; gapfilling)
H2O + 1-Acyl-sn-glycero-3-phosphoethanolamine (18:1(11Z)) => H+ + Glycerophosphoethanolamine + octadecenoate (rxn35166; gapfilling)
H2O + 1-Acyl-sn-glycero-3-phosphoethanolamine (18:1(9Z)) => H+ + Glycerophosphoethanolamine + octadecenoate (18:1(9Z)) (rxn35167; gapfilling)
4 NADPH + O2 + Oxidizedferredoxin + Phosphatidylglycerol (1-(11Z)-octadecenoyl,2-hexadecanoyl, 18:1(11Z)/16:0) => 2 H2O + 4 NADP + Reducedferredoxin + Phosphatidylglycerol (1-(11Z)-octadecenoyl,2-(3E)-hexadecenoyl, 18:1(11Z)/16:1(3E)) (rxn35169; gapfilling)
4 NADPH + O2 + Oxidizedferredoxin + Phosphatidylglycerol (1-(9Z)-octadecenoyl,2-hexadecanoyl, 18:1(9Z)/16:0) => 2 H2O + 4 NADP + Reducedferredoxin + Phosphatidylglycerol (1-(9Z)-octadecenoyl,2-(3E)-hexadecenoyl, 18:1(9Z)/16:1(3E)) (rxn35170; gapfilling)
4 NADPH + O2 + Oxidizedferredoxin + Phosphatidylglycerol (1-(9Z,12Z)-octadecadienoyl,2-hexadecanoyl, 18:2(9Z,12Z)/16:0) => 2 H2O + 4 NADP + Reducedferredoxin + Phosphatidylglycerol (1-(9Z,12Z)-octadecadienoyl,2-(3E)-hexadecenoyl, 18:2(9Z,12Z)/16:1(3E)) (rxn35171; gapfilling)
4 NADPH + O2 + Oxidizedferredoxin + Phosphatidylglycerol (1-(9Z,12Z,15Z)-octadecatrienoyl,2-hexadecanoyl, 18:3(9Z,12Z,15Z)/16:0) => 2 H2O + 4 NADP + Reducedferredoxin + Phosphatidylglycerol (1-(9Z,12Z,15Z)-octadecatrienoyl,2-(3E)-hexadecenoyl, 18:3(9Z,12Z,15Z)/16:1(3E)) (rxn35172; gapfilling)
H2O + Phosphatidylglycerophosphate (1-(11Z)-octadecenoyl,2-hexadecanoyl, 18:1(11Z)/16:0) => Phosphate + 2 H+ + Phosphatidylglycerol (1-(11Z)-octadecenoyl,2-hexadecanoyl, 18:1(11Z)/16:0) (rxn35173; gapfilling)
H2O + Phosphatidylglycerophosphate (1-(9Z)-octadecenoyl,2-hexadecanoyl, 18:1(9Z)/16:0) => Phosphate + 2 H+ + Phosphatidylglycerol (1-(9Z)-octadecenoyl,2-hexadecanoyl, 18:1(9Z)/16:0) (rxn35175; gapfilling)
Glycerol-3-phosphate + CDP-1-(9Z)-octadecenoyl,2-hexadecanoyl-sn-glycerol => CMP + Phosphatidylglycerophosphate (1-(11Z)-octadecenoyl,2-hexadecanoyl, 18:1(11Z)/16:0) (rxn35177; gapfilling)
Glycerol-3-phosphate + CDP-1-(11Z)-octadecenoyl,2-hexadecanoyl-sn-glycerol => CMP + Phosphatidylglycerophosphate (1-(9Z)-octadecenoyl,2-hexadecanoyl, 18:1(9Z)/16:0) (rxn35179; gapfilling)
4 NADPH + O2 + Oxidizedferredoxin + Phosphatidylglycerol (1-(9Z,12Z)-octadecadienoyl,2-hexadecanoyl, 18:2(9Z,12Z)/16:0) => 2 H2O + 4 NADP + Reducedferredoxin + Phosphatidylglycerol (1-(9Z,12Z,15Z)-octadecatrienoyl,2-hexadecanoyl, 18:3(9Z,12Z,15Z)/16:0) (rxn35181; gapfilling)
4 NADPH + O2 + Oxidizedferredoxin + Phosphatidylglycerol (1-(9Z)-octadecenoyl,2-hexadecanoyl, 18:1(9Z)/16:0) => 2 H2O + 4 NADP + Reducedferredoxin + Phosphatidylglycerol (1-(9Z,12Z)-octadecadienoyl,2-hexadecanoyl, 18:2(9Z,12Z)/16:0) (rxn35182; gapfilling)
H2O + phosphatidylethanolamine (18:0/18:1(9Z)) <=> H+ + L-2-Lysophosphatidylethanolamine + octadecenoate (18:1(9Z)) (rxn35183; gapfilling)
H2O + phosphatidylethanolamine (18:0/18:2(9Z,12Z)) <=> H+ + L-2-Lysophosphatidylethanolamine + linoleic acid (all cis C18:2) n-6 (rxn35184; gapfilling)
H+ + 1-Acyl-sn-glycero-3-phosphoethanolamine (18:1(11Z)) + octadecenoate (18:1(9Z)) => H2O + phosphatidylethanolamine (18:1(11Z)/18:1(9Z)) (rxn35187; gapfilling)
H+ + 1-Acyl-sn-glycero-3-phosphoethanolamine (18:1(11Z)) + linoleic acid (all cis C18:2) n-6 => H2O + phosphatidylethanolamine (18:1(11Z)/18:2(9Z,12Z)) (rxn35188; gapfilling)
H+ + 1-Acyl-sn-glycero-3-phosphoethanolamine (18:1(9Z)) + octadecenoate (18:1(9Z)) => H2O + phosphatidylethanolamine (18:1(9Z)/18:1(9Z)) (rxn35191; gapfilling)
H+ + 1-Acyl-sn-glycero-3-phosphoethanolamine (18:1(9Z)) + linoleic acid (all cis C18:2) n-6 => H2O + phosphatidylethanolamine (18:1(9Z)/18:2(9Z,12Z)) (rxn35192; gapfilling)
H2O + phosphatidylethanolamine (18:0/18:1(9Z)) <=> H+ + Aminoethanol + 1-octadecanoyl,2-(9Z)-octadecenoyl-sn-glycerol 3-phosphate (rxn35196; gapfilling)
H2O + phosphatidylethanolamine (18:0/18:2(9Z,12Z)) <=> H+ + Aminoethanol + 1-octadecanoyl,2-(9Z,12Z)-octadecadienoyl-sn-glycerol 3-phosphate (rxn35197; gapfilling)
H2O + phosphatidylethanolamine (18:0/18:3(5Z,9Z,12Z)) <=> H+ + Aminoethanol + 1-octadecanoyl,2-(5Z,9Z,12Z)-octadecatrienoyl-sn-glycerol 3-phosphate (rxn35198; gapfilling)
H2O + phosphatidylethanolamine (18:0/18:4(5Z,9Z,12Z,15Z)) <=> H+ + Aminoethanol + 1-octadecanoyl,2-(5Z,9Z,12Z,15Z)-octadecatetraenoyl-sn-glycerol 3-phosphate (rxn35199; gapfilling)
H2O + phosphatidylethanolamine (18:1(11Z)/18:1(9Z)) <=> H+ + Aminoethanol + 1-(11Z)-octadecenoyl,2-(9Z)-octadecenoyl-sn-glycerol 3-phosphate (rxn35200; gapfilling)
H2O + phosphatidylethanolamine (18:1(11Z)/18:2(9Z,12Z)) <=> H+ + Aminoethanol + 1-(11Z)-octadecenoyl,2-(9Z,12Z)-octadecadienoyl-sn-glycerol 3-phosphate (rxn35201; gapfilling)
H2O + phosphatidylethanolamine (18:1(11Z)/18:3(5Z,9Z,12Z)) <=> H+ + Aminoethanol + 1-(11Z)-octadecenoyl,2-(5Z,9Z,12Z)-octadecatrienoyl-sn-glycerol 3-phosphate (rxn35202; gapfilling)
H2O + phosphatidylethanolamine (18:1(11Z)/18:4(5Z,9Z,12Z,15Z)) <=> H+ + Aminoethanol + 1-(11Z)-octadecenoyl,2-(5Z,9Z,12Z,15Z)-octadecatetraenoyl-sn-glycerol 3-phosphate (rxn35203; gapfilling)
H2O + phosphatidylethanolamine (18:1(9Z)/18:1(9Z)) <=> H+ + Aminoethanol + 1,2-di-(9Z)-octadecenoyl-sn-glycerol 3-phosphate (rxn35204; gapfilling)
H2O + phosphatidylethanolamine (18:1(9Z)/18:2(9Z,12Z)) <=> H+ + Aminoethanol + 1-(9Z)-octadecenoyl,2-(9Z,12Z)-octadecadienoyl-sn-glycerol 3-phosphate (rxn35205; gapfilling)
H2O + phosphatidylethanolamine (18:1(9Z)/18:3(5Z,9Z,12Z)) <=> H+ + Aminoethanol + 1-(9Z)-octadecenoyl,2-(5Z,9Z,12Z)-octadecatrienoyl-sn-glycerol 3-phosphate (rxn35206; gapfilling)
H2O + phosphatidylethanolamine (18:1(9Z)/18:4(5Z,9Z,12Z,15Z)) <=> H+ + Aminoethanol + 1-(9Z)-octadecenoyl,2-(5Z,9Z,12Z,15Z)-octadecatetraenoyl-sn-glycerol 3-phosphate (rxn35207; gapfilling)
H2O + phosphatidylethanolamine (18:2(9Z,12Z)/18:3(5Z,9Z,12Z)) <=> H+ + Aminoethanol + 1-(9Z,12Z)-octadecadienoyl,2-(5Z,9Z,12Z)-octadecatrienoyl-sn-glycerol 3-phosphate (rxn35208; gapfilling)
Glycolate + Oxidizedferredoxin <=> Glyoxalate + 2 H+ + Reducedferredoxin (rxn35210; gapfilling)
GDP + H+ + Asn(-b1)GlcNAc(4-b1)GlcNAc(4-b1)Man[(6-a1)Man[(6-a1)Man(2-a1)Man](3-a1)Man](3-a1)Man[(6-a1)Man](2-a1)Man(2-a1)Man => GDP-mannose + Asn(-b1)GlcNAc(4-b1)GlcNAc(4-b1)Man[(6-a1)Man[(6-a1)Man(2-a1)Man](3-a1)Man](3-a1)Man(2-a1)Man(2-a1)Man (rxn35248; gapfilling)
H2O + Asn(-b1)GlcNAc(4-b1)GlcNAc(4-b1)Man[(6-a1)Man[(6-a1)Man(2-a1)Man](3-a1)Man(2-a1)Man](3-a1)Man(2-a1)Man(2-a1)Man => D-Mannose + Asn(-b1)GlcNAc(4-b1)GlcNAc(4-b1)Man[(6-a1)Man[(6-a1)Man(2-a1)Man](3-a1)Man](3-a1)Man(2-a1)Man(2-a1)Man (rxn35249; gapfilling)
2 H+ + 13(S)-HPODE => H2O + 13(S)-HODE (rxn35270; gapfilling)
O2 + linoleic acid (all cis C18:2) n-6 => 13(S)-HPODE (rxn35271; gapfilling)
H2O + FAD + CO <=> CO2 + H+ + FADH2 (rxn35273; gapfilling)
H2O + O2 + Methanamine => NH3 + H2O2 + Formaldehyde (rxn35274; gapfilling)
GDP + H+ + PP-Dol(-a1)GlcNAc(4-b1)GlcNAc(4-b1)Man => GDP-mannose + PP-Dol(-a1)GlcNAc(4-b1)GlcNAc (rxn35285; gapfilling)
protein-linked asparagine residue (N-glycosylation site) + PP-Dol(-a1)GlcNAc(4-b1)GlcNAc(4-b1)Man[(6-a1)Man[(6-a1)Man(2-a1)Man](3-a1)Man(2-a1)Man](3-a1)Man(2-a1)Man(2-a1)Man(3-a1)Glc(3-a1)Glc(2-a1)Glc => 3 H+ + Dolichyl diphosphate + Asn(-b1)GlcNAc(4-b1)GlcNAc(4-b1)Man[(6-a1)Man[(6-a1)Man(2-a1)Man](3-a1)Man(2-a1)Man](3-a1)Man(2-a1)Man(2-a1)Man(3-a1)Glc(3-a1)Glc(2-a1)Glc (rxn35286; gapfilling)
H+ + Dolichyl phosphate + PP-Dol(-a1)GlcNAc(4-b1)GlcNAc(4-b1)Man[(6-a1)Man[(6-a1)Man(2-a1)Man](3-a1)Man(2-a1)Man](3-a1)Man(2-a1)Man(2-a1)Man(3-a1)Glc => Dolichyl beta-D-glucosyl phosphate + PP-Dol(-a1)GlcNAc(4-b1)GlcNAc(4-b1)Man[(6-a1)Man[(6-a1)Man(2-a1)Man](3-a1)Man(2-a1)Man](3-a1)Man(2-a1)Man(2-a1)Man (rxn35288; gapfilling)
H+ + Dolichyl phosphate + PP-Dol(-a1)GlcNAc(4-b1)GlcNAc(4-b1)Man[(6-a1)Man[(6-a1)Man(2-a1)Man](3-a1)Man(2-a1)Man](3-a1)Man(2-a1)Man(2-a1)Man(3-a1)Glc(3-a1)Glc => Dolichyl beta-D-glucosyl phosphate + PP-Dol(-a1)GlcNAc(4-b1)GlcNAc(4-b1)Man[(6-a1)Man[(6-a1)Man(2-a1)Man](3-a1)Man(2-a1)Man](3-a1)Man(2-a1)Man(2-a1)Man(3-a1)Glc (rxn35289; gapfilling)
H+ + Dolichyl phosphate + PP-Dol(-a1)GlcNAc(4-b1)GlcNAc(4-b1)Man[(6-a1)Man[(6-a1)Man(2-a1)Man](3-a1)Man(2-a1)Man](3-a1)Man(2-a1)Man(2-a1)Man(3-a1)Glc(3-a1)Glc(2-a1)Glc => Dolichyl beta-D-glucosyl phosphate + PP-Dol(-a1)GlcNAc(4-b1)GlcNAc(4-b1)Man[(6-a1)Man[(6-a1)Man(2-a1)Man](3-a1)Man(2-a1)Man](3-a1)Man(2-a1)Man(2-a1)Man(3-a1)Glc(3-a1)Glc (rxn35290; gapfilling)
H+ + Dolichyl phosphate + PP-Dol(-a1)GlcNAc(4-b1)GlcNAc(4-b1)Man[(6-a1)Man(3-a1)Man](3-a1)Man(2-a1)Man(2-a1)Man => Dolichyl phosphate D-mannose + PP-Dol(-a1)GlcNAc(4-b1)GlcNAc(4-b1)Man[(6-a1)Man](3-a1)Man(2-a1)Man(2-a1)Man (rxn35291; gapfilling)
H+ + Dolichyl phosphate + PP-Dol(-a1)GlcNAc(4-b1)GlcNAc(4-b1)Man[(6-a1)Man[(6-a1)Man](3-a1)Man(2-a1)Man](3-a1)Man(2-a1)Man(2-a1)Man => Dolichyl phosphate D-mannose + PP-Dol(-a1)GlcNAc(4-b1)GlcNAc(4-b1)Man[(6-a1)Man(3-a1)Man(2-a1)Man](3-a1)Man(2-a1)Man(2-a1)Man (rxn35292; gapfilling)
GDP + H+ + PP-Dol(-a1)GlcNAc(4-b1)GlcNAc(4-b1)Man[(6-a1)Man](3-a1)Man(2-a1)Man => GDP-mannose + PP-Dol(-a1)GlcNAc(4-b1)GlcNAc(4-b1)Man[(6-a1)Man](3-a1)Man (rxn35293; gapfilling)
GDP + H+ + PP-Dol(-a1)GlcNAc(4-b1)GlcNAc(4-b1)Man[(6-a1)Man](3-a1)Man(2-a1)Man(2-a1)Man => GDP-mannose + PP-Dol(-a1)GlcNAc(4-b1)GlcNAc(4-b1)Man[(6-a1)Man](3-a1)Man(2-a1)Man (rxn35294; gapfilling)
H+ + Dolichyl phosphate + PP-Dol(-a1)GlcNAc(4-b1)GlcNAc(4-b1)Man[(6-a1)Man(3-a1)Man(2-a1)Man](3-a1)Man(2-a1)Man(2-a1)Man => Dolichyl phosphate D-mannose + PP-Dol(-a1)GlcNAc(4-b1)GlcNAc(4-b1)Man[(6-a1)Man(3-a1)Man](3-a1)Man(2-a1)Man(2-a1)Man (rxn35295; gapfilling)
H+ + Dolichyl phosphate + PP-Dol(-a1)GlcNAc(4-b1)GlcNAc(4-b1)Man[(6-a1)Man[(6-a1)Man(2-a1)Man](3-a1)Man(2-a1)Man](3-a1)Man(2-a1)Man(2-a1)Man => Dolichyl phosphate D-mannose + PP-Dol(-a1)GlcNAc(4-b1)GlcNAc(4-b1)Man[(6-a1)Man[(6-a1)Man](3-a1)Man(2-a1)Man](3-a1)Man(2-a1)Man(2-a1)Man (rxn35296; gapfilling)
GDP + H+ + PP-Dol(-a1)GlcNAc(4-b1)GlcNAc(4-b1)Man(3-a1)Man => GDP-mannose + PP-Dol(-a1)GlcNAc(4-b1)GlcNAc(4-b1)Man (rxn35297; gapfilling)
GDP + H+ + PP-Dol(-a1)GlcNAc(4-b1)GlcNAc(4-b1)Man[(6-a1)Man](3-a1)Man => GDP-mannose + PP-Dol(-a1)GlcNAc(4-b1)GlcNAc(4-b1)Man(3-a1)Man (rxn35298; gapfilling)
UMP + PP-Dol(-a1)GlcNAc => UDP-N-acetylglucosamine + 2 H+ + Dolichyl phosphate (rxn35299; gapfilling)
UDP + H+ + PP-Dol(-a1)GlcNAc(4-b1)GlcNAc => UDP-N-acetylglucosamine + PP-Dol(-a1)GlcNAc (rxn35300; gapfilling)
H2O + Asn(-b1)GlcNAc(4-b1)GlcNAc(4-b1)Man[(6-a1)Man[(6-a1)Man(2-a1)Man](3-a1)Man(2-a1)Man](3-a1)Man(2-a1)Man(2-a1)Man(3-a1)Glc(3-a1)Glc(2-a1)Glc => alpha-D-Glucose + Asn(-b1)GlcNAc(4-b1)GlcNAc(4-b1)Man[(6-a1)Man[(6-a1)Man(2-a1)Man](3-a1)Man(2-a1)Man](3-a1)Man(2-a1)Man(2-a1)Man(3-a1)Glc(3-a1)Glc (rxn35301; gapfilling)
H2O + Asn(-b1)GlcNAc(4-b1)GlcNAc(4-b1)Man[(6-a1)Man[(6-a1)Man(2-a1)Man](3-a1)Man(2-a1)Man](3-a1)Man(2-a1)Man(2-a1)Man(3-a1)Glc(3-a1)Glc(2-a1)Glc => beta-D-Glucose + Asn(-b1)GlcNAc(4-b1)GlcNAc(4-b1)Man[(6-a1)Man[(6-a1)Man(2-a1)Man](3-a1)Man(2-a1)Man](3-a1)Man(2-a1)Man(2-a1)Man(3-a1)Glc(3-a1)Glc (rxn35302; gapfilling)
H2O + Asn(-b1)GlcNAc(4-b1)GlcNAc(4-b1)Man[(6-a1)Man[(6-a1)Man(2-a1)Man](3-a1)Man(2-a1)Man](3-a1)Man(2-a1)Man(2-a1)Man(3-a1)Glc(3-a1)Glc => alpha-D-Glucose + Asn(-b1)GlcNAc(4-b1)GlcNAc(4-b1)Man[(6-a1)Man[(6-a1)Man(2-a1)Man](3-a1)Man(2-a1)Man](3-a1)Man(2-a1)Man(2-a1)Man(3-a1)Glc (rxn35303; gapfilling)
H2O + Asn(-b1)GlcNAc(4-b1)GlcNAc(4-b1)Man[(6-a1)Man[(6-a1)Man(2-a1)Man](3-a1)Man(2-a1)Man](3-a1)Man(2-a1)Man(2-a1)Man(3-a1)Glc(3-a1)Glc => beta-D-Glucose + Asn(-b1)GlcNAc(4-b1)GlcNAc(4-b1)Man[(6-a1)Man[(6-a1)Man(2-a1)Man](3-a1)Man(2-a1)Man](3-a1)Man(2-a1)Man(2-a1)Man(3-a1)Glc (rxn35304; gapfilling)
H2O + Asn(-b1)GlcNAc(4-b1)GlcNAc(4-b1)Man[(6-a1)Man[(6-a1)Man(2-a1)Man](3-a1)Man(2-a1)Man](3-a1)Man(2-a1)Man(2-a1)Man(3-a1)Glc => alpha-D-Glucose + Asn(-b1)GlcNAc(4-b1)GlcNAc(4-b1)Man[(6-a1)Man[(6-a1)Man(2-a1)Man](3-a1)Man(2-a1)Man](3-a1)Man(2-a1)Man(2-a1)Man (rxn35305; gapfilling)
H2O + Asn(-b1)GlcNAc(4-b1)GlcNAc(4-b1)Man[(6-a1)Man[(6-a1)Man(2-a1)Man](3-a1)Man(2-a1)Man](3-a1)Man(2-a1)Man(2-a1)Man(3-a1)Glc => beta-D-Glucose + Asn(-b1)GlcNAc(4-b1)GlcNAc(4-b1)Man[(6-a1)Man[(6-a1)Man(2-a1)Man](3-a1)Man(2-a1)Man](3-a1)Man(2-a1)Man(2-a1)Man (rxn35306; gapfilling)
4 H2O + Asn(-b1)GlcNAc(4-b1)GlcNAc(4-b1)Man[(6-a1)Man[(6-a1)Man(2-a1)Man](3-a1)Man(2-a1)Man](3-a1)Man(2-a1)Man(2-a1)Man => 4 D-Mannose + Asn(-b1)GlcNAc(4-b1)GlcNAc(4-b1)Man[(6-a1)Man[(6-a1)Man](3-a1)Man](3-a1)Man (rxn35307; gapfilling)
2 H2O + Asn(-b1)GlcNAc(4-b1)GlcNAc(4-b1)Man[(6-a1)Man[(6-a1)Man](3-a1)Man](3-a1)Man => 2 D-Mannose + Asn(-b1)GlcNAc(4-b1)GlcNAc(4-b1)Man[(6-a1)Man](3-a1)Man (rxn35308; gapfilling)
7 H+ + Nitrite + 6 Reducedferredoxin => 2 H2O + NH3 + 6 Oxidizedferredoxin (rxn35317; gapfilling)
H2O + 4-Oxoglutaramate => NH3 + 2-Oxoglutarate (rxn35319; gapfilling)
UDP + Hyp(4-b1)Ara(2-a1)Gal => UDP-galactose + Hyp(4-b1)Ara (rxn35321; gapfilling)
UDP + Hyp(4-b1)Ara(2-b1)Ara(2-a1)Gal => UDP-galactose + Hyp(4-b1)Ara(2-b1)Ara (rxn35322; gapfilling)
UDP + Hyp(4-b1)Ara(2-b1)Ara[(2-a1)Gal](3-a1)Gal => UDP-galactose + Hyp(4-b1)Ara[(2-b1)Ara](3-a1)Gal (rxn35323; gapfilling)
UDP + Hyp(4-b1)Ara[(2-b1)Ara](3-a1)Gal(2-b1)Ara(2-a1)Gal => UDP-galactose + Hyp(4-b1)Ara[(2-b1)Ara](3-a1)Gal(2-b1)Ara (rxn35324; gapfilling)
UDP + Hyp(4-b1)Ara(2-b1)Ara(2-b1)Ara(2-a1)Gal => UDP-galactose + Hyp(4-b1)Ara(2-b1)Ara(2-b1)Ara (rxn35325; gapfilling)
UDP + Hyp(4-b1)Ara[(2-b1)Ara(2-a1)Gal](3-a1)Gal(2-b1)Ara => UDP-galactose + Hyp(4-b1)Ara[(2-b1)Ara](3-a1)Gal(2-b1)Ara (rxn35326; gapfilling)
UDP + Hyp(4-b1)Ara(2-b1)Ara[(2-a1)Gal](3-a1)Gal => UDP-galactose + Hyp(4-b1)Ara(2-b1)Ara(2-a1)Gal (rxn35327; gapfilling)
UDP + Hyp(4-b1)Ara[(2-b1)Ara(2-a1)Gal(2-b1)Ara](3-a1)Gal => UDP-galactose + Hyp(4-b1)Ara(2-b1)Ara(2-a1)Gal(5-b1)Ara (rxn35328; gapfilling)
UDP + Hyp(4-b1)Ara[(2-b1)Ara](3-a1)Gal => UDP-galactose + Hyp(4-b1)Ara(2-b1)Ara (rxn35330; gapfilling)
UDP + Hyp(4-b1)Ara(2-b1)Ara[(2-b1)Ara](3-a1)Gal => UDP-galactose + Hyp(4-b1)Ara(2-b1)Ara(2-b1)Ara (rxn35331; gapfilling)
S-Adenosyl-L-methionine + Hyp(4-b1)Ara(2-b1)Ara(2-a1)Gal(5-b1)Ara => S-Adenosyl-homocysteine + H+ + Hyp(4-b1)Ara(2-b1)Ara(2-a1)Gal(5-b1)MeAra (rxn35332; gapfilling)
UDP + Hyp(4-a1)Gal => UDP-galactose + trans-4-Hydroxy-L-proline (rxn35333; gapfilling)
UDP + Hyp(4-b1)Ara(2-b1)Ara => UDP-L-arabinose + Hyp(4-b1)Ara (rxn35334; gapfilling)
UDP + Hyp(4-b1)Ara[(2-b1)Ara(2-a1)Gal(2-b1)Ara](3-a1)Gal => UDP-L-arabinose + Hyp(4-b1)Ara(2-b1)Ara[(2-a1)Gal](3-a1)Gal (rxn35335; gapfilling)
UDP + Hyp(4-b1)Ara[(2-b1)Ara](3-a1)Gal(2-b1)Ara => UDP-L-arabinose + Hyp(4-b1)Ara[(2-b1)Ara](3-a1)Gal (rxn35336; gapfilling)
UDP + Hyp(4-b1)Ara(2-b1)Ara(2-b1)Ara => UDP-L-arabinose + Hyp(4-b1)Ara(2-b1)Ara (rxn35337; gapfilling)
UDP + Hyp(4-b1)Ara[(2-b1)Ara(2-a1)Gal](3-a1)Gal(2-b1)Ara => UDP-L-arabinose + Hyp(4-b1)Ara(2-b1)Ara[(2-a1)Gal](3-a1)Gal (rxn35338; gapfilling)
UDP + Hyp(4-b1)Ara => UDP-L-arabinose + trans-4-Hydroxy-L-proline (rxn35339; gapfilling)
UDP + Hyp(4-b1)Ara(2-b1)Ara(2-a1)Gal(5-b1)Ara => UDP-L-arabinose + Hyp(4-b1)Ara(2-b1)Ara(2-a1)Gal (rxn35340; gapfilling)
S-Adenosyl-L-methionine + Hyp(4-b1)Ara(2-b1)Ara[(2-a1)Gal](3-a1)Gal => S-Adenosyl-homocysteine + H+ + Hyp(4-b1)Ara(2-b1)Ara[(2-a1)Gal](3-a1)MeGal (rxn35341; gapfilling)
S-Adenosyl-L-methionine + Hyp(4-b1)Ara(2-b1)Ara(2-a1)Gal => S-Adenosyl-homocysteine + H+ + Hyp(4-b1)Ara(2-b1)Ara(2-a1)MeGal (rxn35342; gapfilling)
NH3 + Chorismate => H2O + Pyruvate + H+ + Anthranilate (rxn35359; gapfilling)
H2O + Agmatine => NH3 + N-Carbamoylputrescine (rxn35369; gapfilling)
H2O + 2 H+ + N-Carbamoylputrescine => CO2 + NH3 + Putrescine (rxn35372; gapfilling)
H2O + O2 + Putrescine => NH3 + H2O2 + 4-Aminobutanal (rxn35374; gapfilling)
Fe+3 + Apoferritin <=> Transferrin[Fe(III)]2 (rxn35375; gapfilling)
3 NADPH + 3 O2 + Heme + 6 H+ <=> 3 H2O + 3 NADP + CO + Biliverdin + Fe+2 (rxn35399; gapfilling)
NADPH + O2 + H+ + Magnesium protoporphyrin IX monomethyl ester <=> H2O + NADP + 13(1)-Hydroxy-Mg-protoporphyrin IX 13-monomethyl ester (rxn35400; gapfilling)
S-Adenosyl-L-methionine + Mg-protoporphyrin IX <=> S-Adenosyl-homocysteine + H+ + Magnesium protoporphyrin IX monomethyl ester (rxn35403; gapfilling)
NADP + UroporphyrinogenIII <=> NADPH + 5 H+ + Uroporphyrin III (rxn35414; gapfilling)
Adenosine 3-5-bisphosphate + Protein L-tyrosine sulfate => 3-phosphoadenylylsulfate + L-Tyrosine (rxn35445; gapfilling)
Acetate + H+ + 11-cis-Retinol => H2O + all-trans-Retinyl acetate (rxn35462; gapfilling)
Acetyl-CoA + Retinol => CoA + all-trans-Retinyl acetate (rxn35463; gapfilling)
NADPH + H+ + Retinol => NADP + 13,14-Dihydroretinol (rxn35464; gapfilling)
Rhodopsin + 1.6 photon (451 to 526 nm, blue/green) <=> Bathorhodopsin (rxn35466; gapfilling)
2 H+ + 11-cis-Retinal <=> H2O + Rhodopsin (rxn35467; gapfilling)
H2O + 3 O2 + NH3 + Nicotinate ribonucleotide + Dimethylbenzimidazole => Phosphate + 3 Formate + 4 H+ + Riboflavin (rxn35472; gapfilling)
alpha-D-Ribose 5-phosphate => Formate + H+ + 3-4-dihydroxy-2-butanone4-phosphate (rxn35475; gapfilling)
O-Acetyl-L-homoserine + Selenocysteine <=> Acetate + Selenocystathionine (rxn35477; gapfilling)
H+ + O-Phospho-L-homoserine + Selenocysteine <=> Phosphate + Selenocystathionine (rxn35481; gapfilling)
Pyridoxine phosphate + Selenocysteine <=> Pyridoxal phosphate + L-Alanine + H+ + Selenide (rxn35484; gapfilling)
H2O + Selenocystathionine <=> NH3 + Pyruvate + H+ + Selenohomocysteine (rxn35485; gapfilling)
O-Succinyl-L-homoserine + Selenocysteine <=> Succinate + Selenocystathionine (rxn35489; gapfilling)
7 Isopentenyldiphosphate + trans,trans,cis-Geranylgeranyl diphosphate => 7 PPi + Dehydrodolichol diphosphate (rxn35520; gapfilling)
2 NADH + Dehydrodolichol diphosphate => 2 NAD + Dolichyl diphosphate (rxn35521; gapfilling)
2-Oxobutyrate + 2-Hydroxyethyl-ThPP <=> TPP + 2-Aceto-2-hydroxybutanoate (rxn35526; gapfilling)
2-Aceto-2-hydroxybutanoate <=> (R)-3-Hydroxy-3-methyl-2-oxopentanoate (rxn35529; gapfilling)
NADPH + H+ + (R)-3-Hydroxy-3-methyl-2-oxopentanoate <=> NADP + 2,3-Dihydroxy-3-methylvalerate (rxn35531; gapfilling)
Lipoamide + 2-Methyl-1-hydroxybutyl-TPP <=> TPP + S-(2-Methylbutanoyl)-dihydrolipoamide (rxn35550; gapfilling)
Lipoamide + 3-Methyl-1-hydroxybutyl-TPP <=> TPP + S-(3-Methylbutanoyl)-dihydrolipoamide (rxn35552; gapfilling)
ATP + L-Aspartate + 5'-Phosphoribosyl-4-carboxy-5-aminoimidazole => ADP + Phosphate + 2 H+ + SAICAR (rxn35571; gapfilling)
SAICAR <=> Fumarate + AICAR (rxn35572; gapfilling)
Quinate + Vitamin K1 => 5-Dehydroquinate + Phytonadiol (rxn35592; gapfilling)
Quinate + p-Benzosemiquinone => H+ + Quinol + 5-Dehydroquinate (rxn35593; gapfilling)
Quinate + 2-Demethylmenaquinone 8 => 5-Dehydroquinate + 2-Demethylmenaquinol 8 (rxn35594; gapfilling)
Quinate + Ubiquinone-8 => 5-Dehydroquinate + Ubiquinol-8 (rxn35596; gapfilling)
Quinate + Ubiquinone-9 => 5-Dehydroquinate + ubiquinol(9) (rxn35597; gapfilling)
Quinate + Ubidecarenone => 5-Dehydroquinate + ubiquinol(10) (rxn35598; gapfilling)
beta-D-Glucose + beta-D-Fructose <=> Gluconolactone + Sorbitol (rxn35606; gapfilling)
H+ + Vitamin K1 + Reduced nicotinamide riboside => N-Ribosylnicotinamide + Phytonadiol (rxn35608; gapfilling)
Reduced nicotinamide riboside + p-Benzosemiquinone => Quinol + N-Ribosylnicotinamide (rxn35609; gapfilling)
H+ + Reduced nicotinamide riboside + 2-Demethylmenaquinone 8 => N-Ribosylnicotinamide + 2-Demethylmenaquinol 8 (rxn35610; gapfilling)
H+ + Reduced nicotinamide riboside + Ubiquinone-8 => N-Ribosylnicotinamide + Ubiquinol-8 (rxn35612; gapfilling)
H+ + Ubiquinone-9 + Reduced nicotinamide riboside => N-Ribosylnicotinamide + ubiquinol(9) (rxn35613; gapfilling)
H+ + Ubidecarenone + Reduced nicotinamide riboside => N-Ribosylnicotinamide + ubiquinol(10) (rxn35614; gapfilling)
NADPH + O2 + H+ + CMP-N-acetylneuraminate => H2O + NADP + CMP-NeuNGc (rxn35619; gapfilling)
NADH + O2 + H+ + CMP-N-acetylneuraminate => H2O + NAD + CMP-NeuNGc (rxn35620; gapfilling)
NADH + O2 + 4'-Hydroxyacetophenone => H2O + NAD + 4-Hydroxyphenylacetate (rxn35621; gapfilling)
NADH + O2 + H+ + Lithocholate => H2O + NAD + Murideoxycholic acid (rxn35627; gapfilling)
NADH + O2 + H+ + 5beta-Cholestane-3alpha,7alpha-diol => H2O + NAD + 3alpha,7alpha,12alpha-Trihydroxycoprostane (rxn35628; gapfilling)
NADPH + O2 + H+ + Linoleate => 2 H2O + NADP + Crepenynate (rxn35631; gapfilling)
NADH + O2 + H+ + Linoleate => 2 H2O + NAD + Crepenynate (rxn35632; gapfilling)
H2O + Phenylacetyl-CoA + 2 Vitamin K1 => Phenylglyoxylyl-CoA + 2 Phytonadiol (rxn35635; gapfilling)
H2O + Phenylacetyl-CoA + 2 p-Benzosemiquinone => 2 H+ + 2 Quinol + Phenylglyoxylyl-CoA (rxn35636; gapfilling)
H2O + Phenylacetyl-CoA + 2 2-Demethylmenaquinone 8 => Phenylglyoxylyl-CoA + 2 2-Demethylmenaquinol 8 (rxn35637; gapfilling)
H2O + Phenylacetyl-CoA + 2 Ubiquinone-8 <=> Phenylglyoxylyl-CoA + 2 Ubiquinol-8 (rxn35639; gapfilling)
H2O + Phenylacetyl-CoA + 2 Ubiquinone-9 <=> Phenylglyoxylyl-CoA + 2 ubiquinol(9) (rxn35640; gapfilling)
H2O + Phenylacetyl-CoA + 2 Ubidecarenone <=> Phenylglyoxylyl-CoA + 2 ubiquinol(10) (rxn35641; gapfilling)
2 NAD + (-)-Epigallocatechin <=> 2 NADH + 3 H+ + Ephdine (rxn35644; gapfilling)
2 NAD + (-)-Epicatechin <=> 2 NADH + 3 H+ + IdB 1027 (rxn35650; gapfilling)
2 H2S2O3 + Vitamin K1 => Tetrathionate + Phytonadiol (rxn35651; gapfilling)
2 H2S2O3 + p-Benzosemiquinone => H+ + Quinol + Tetrathionate (rxn35652; gapfilling)
2 H2S2O3 + 2-Demethylmenaquinone 8 => Tetrathionate + 2-Demethylmenaquinol 8 (rxn35653; gapfilling)
2 H2S2O3 + Ubiquinone-8 <=> Tetrathionate + Ubiquinol-8 (rxn35655; gapfilling)
2 H2S2O3 + Ubiquinone-9 <=> Tetrathionate + ubiquinol(9) (rxn35656; gapfilling)
2 H2S2O3 + Ubidecarenone <=> Tetrathionate + ubiquinol(10) (rxn35657; gapfilling)
UTP + H+ + L-Fuculose1-phosphate <=> PPi + UDP-fucose (rxn35667; gapfilling)
UTP + H+ + L-Xylulose 1-phosphate <=> PPi + UDP-D-xylulose (rxn35668; gapfilling)
UTP + H+ + alpha-L-galactose-1-phosphate <=> PPi + UDP-galactose (rxn35669; gapfilling)
UTP + H+ + N-Acetyl-D-glucosamine1-phosphate <=> PPi + UDP-N-acetyl-D-mannosamine (rxn35670; gapfilling)
L-Inositol + CDP-1,2-dipalmitoylglycerol => CMP + H+ + dipalmitoyl-L-1-phosphatidyl-inositol (rxn35671; gapfilling)
H2O + 3-Ketosucrose => 3-dehydro-alpha-D-glucose + beta-D-Fructose (rxn35676; gapfilling)
2 NADP + 9-Fluorenol <=> 2 NADPH + 9-Fluorenone (rxn35681; gapfilling)
2 NAD + 9-Fluorenol <=> 2 NADH + 9-Fluorenone (rxn35682; gapfilling)
O2 + Behenoyl-CoA => H2O2 + (2E)-docosenoyl-CoA (rxn35686; gapfilling)
O2 + Icosanoyl-CoA => H2O2 + (2E)-arachidoenoyl-CoA (rxn35688; gapfilling)
O2 + cerotoyl-CoA => H2O2 + (2E)-cerotenoyl-CoA (rxn35689; gapfilling)
NADP + 2-Ethyl-1-hexanol <=> NADPH + H+ + 1-Octanal (rxn35715; gapfilling)
NAD + 2-Ethyl-1-hexanol <=> NADH + H+ + 1-Octanal (rxn35716; gapfilling)
NADP + 2-Ethyl-1-hexanol => NADPH + 9 H+ + alpha-Tolualdehyde (rxn35717; gapfilling)
NAD + 2-Ethyl-1-hexanol => NADH + 9 H+ + alpha-Tolualdehyde (rxn35718; gapfilling)
NAD + 2-trans,6-trans-Farnesol <=> NADH + H+ + 2-trans,6-trans-Farnesal (rxn35719; gapfilling)
NADP + 1-methyl-1-propanol <=> NADPH + H+ + Butanal (rxn35736; gapfilling)
NAD + 1-methyl-1-propanol <=> NADH + H+ + Butanal (rxn35737; gapfilling)
NADPH + H+ + (Z)-2-buten-1-ol => NADP + n-Butanol (rxn35738; gapfilling)
NADH + H+ + (Z)-2-buten-1-ol => NAD + n-Butanol (rxn35739; gapfilling)
NADP + n-Butanol <=> NADPH + H+ + isobutanal (rxn35740; gapfilling)
NAD + n-Butanol <=> NADH + H+ + isobutanal (rxn35741; gapfilling)
NADP + n-Butanol <=> NADPH + 3 H+ + (Z)-but-2-enal (rxn35742; gapfilling)
NAD + n-Butanol <=> NADH + 3 H+ + (Z)-but-2-enal (rxn35743; gapfilling)
NADP + H+ + 3-Hexenol <=> NADPH + hexanal (rxn35748; gapfilling)
NAD + H+ + 3-Hexenol <=> NADH + hexanal (rxn35749; gapfilling)
NADP + H+ + (-)-trans-Isopiperitenol <=> NADPH + 4-isopropylcyclohexenecarbaldehyde (rxn35884; gapfilling)
NAD + H+ + (-)-trans-Isopiperitenol <=> NADH + 4-isopropylcyclohexenecarbaldehyde (rxn35885; gapfilling)
NADP + 1-octadecanol <=> NADPH + 3 H+ + 9-octadecenal (rxn35920; gapfilling)
NAD + 1-octadecanol <=> NADH + 3 H+ + 9-octadecenal (rxn35921; gapfilling)
NAD + (E)-2-pentenol <=> NADH + H+ + (E)-2-penten-1-al (rxn35981; gapfilling)
NADP + methylbutenol <=> NADPH + H+ + (E)-2-penten-1-al (rxn35982; gapfilling)
NAD + methylbutenol <=> NADH + H+ + (E)-2-penten-1-al (rxn35983; gapfilling)
NADP + H+ + (E)-2-pentenol <=> NADPH + pentanal (rxn35986; gapfilling)
NAD + H+ + (E)-2-pentenol <=> NADH + pentanal (rxn35987; gapfilling)
NADPH + H+ + (Z)-2-buten-1-ol => NADP + 1-methyl-1-propanol (rxn35988; gapfilling)
NADH + H+ + (Z)-2-buten-1-ol => NAD + 1-methyl-1-propanol (rxn35989; gapfilling)
NADP + H+ + methylbutenol <=> NADPH + pentanal (rxn35990; gapfilling)
NAD + H+ + methylbutenol <=> NADH + pentanal (rxn35991; gapfilling)
NADPH + Decanal => NADP + 5 H+ + (-)-trans-Isopiperitenol (rxn36044; gapfilling)
NADH + Decanal => NAD + 5 H+ + (-)-trans-Isopiperitenol (rxn36045; gapfilling)
NADP + 1-methyl-1-propanol <=> NADPH + H+ + isobutanal (rxn36048; gapfilling)
NAD + 1-methyl-1-propanol <=> NADH + H+ + isobutanal (rxn36049; gapfilling)
NADP + 1-methyl-1-propanol <=> NADPH + 3 H+ + (Z)-but-2-enal (rxn36050; gapfilling)
NAD + 1-methyl-1-propanol <=> NADH + 3 H+ + (Z)-but-2-enal (rxn36051; gapfilling)
NADP + 1-Octanol <=> NADPH + H+ + 1-Octanal (rxn36054; gapfilling)
NADP + 1-docosanol <=> NADPH + H+ + docosanal (rxn36096; gapfilling)
NAD + 1-docosanol <=> NADH + H+ + docosanal (rxn36097; gapfilling)
NADP + 1-eicosanol <=> NADPH + H+ + eicosanal (rxn36103; gapfilling)
NAD + 1-eicosanol <=> NADH + H+ + eicosanal (rxn36104; gapfilling)
NADP + 1-tetradecanol <=> NADPH + H+ + tetradecanal (rxn36137; gapfilling)
NAD + 1-tetradecanol <=> NADH + H+ + tetradecanal (rxn36138; gapfilling)
NADP + 1-Triacontanol <=> NADPH + H+ + triacontanal (rxn36141; gapfilling)
NAD + 1-Triacontanol <=> NADH + H+ + triacontanal (rxn36142; gapfilling)
NADPH + 5 H+ + 21,24-triacontadienal => NADP + 1-Triacontanol (rxn36143; gapfilling)
NADH + 5 H+ + 21,24-triacontadienal => NAD + 1-Triacontanol (rxn36144; gapfilling)
NADP + 1-Triacontanol <=> NADPH + 3 H+ + 5-triacontenal (rxn36145; gapfilling)
NAD + 1-Triacontanol <=> NADH + 3 H+ + 5-triacontenal (rxn36146; gapfilling)
NADP + 1-Triacontanol <=> NADPH + 3 H+ + 16-triacontenal (rxn36147; gapfilling)
NAD + 1-Triacontanol <=> NADH + 3 H+ + 16-triacontenal (rxn36148; gapfilling)
NADP + (R)-1,2-Propanediol <=> NADPH + H+ + L-Lactaldehyde (rxn36304; gapfilling)
NAD + (R)-1,2-Propanediol <=> NADH + H+ + L-Lactaldehyde (rxn36305; gapfilling)
NADP + (R)-1,2-Propanediol <=> NADPH + 3 H+ + 2-Oxopropanal (rxn36306; gapfilling)
NAD + (R)-1,2-Propanediol <=> NADH + 3 H+ + 2-Oxopropanal (rxn36307; gapfilling)
NADP + Methanol <=> NADPH + Formaldehyde + H+ (rxn36320; gapfilling)
NADP + 1-Octanol => NADPH + 9 H+ + alpha-Tolualdehyde (rxn36328; gapfilling)
NAD + 1-Octanol => NADH + 9 H+ + alpha-Tolualdehyde (rxn36329; gapfilling)
H2O + NADP + 2-trans,6-trans-Farnesal <=> NADPH + 2 H+ + Farnesoic acid (rxn36330; gapfilling)
H2O + NADP + 4 H+ + 2-trans,6-trans-Farnesal => NADPH + Pentadecylic acid (rxn36331; gapfilling)
H2O + NAD + 4 H+ + 2-trans,6-trans-Farnesal => NADH + Pentadecylic acid (rxn36332; gapfilling)
H2O + NADP + eicosanal <=> NADPH + 12 H+ + (5Z,7E,9E,14Z,17Z)-Eicosapentaenoate (rxn36333; gapfilling)
H2O + NAD + eicosanal <=> NADH + 12 H+ + (5Z,7E,9E,14Z,17Z)-Eicosapentaenoate (rxn36334; gapfilling)
H2O + NADP + eicosanal <=> NADPH + 12 H+ + Eicosapentaenoic acid (rxn36347; gapfilling)
H2O + NAD + eicosanal <=> NADH + 12 H+ + Eicosapentaenoic acid (rxn36348; gapfilling)
H2O + NADP + eicosanal <=> NADPH + 2 H+ + Arachidic acid (rxn36361; gapfilling)
H2O + NAD + eicosanal <=> NADH + 2 H+ + Arachidic acid (rxn36362; gapfilling)
H2O + NADP + eicosanal <=> NADPH + 10 H+ + Arachidonate (rxn36375; gapfilling)
H2O + NAD + eicosanal <=> NADH + 10 H+ + Arachidonate (rxn36376; gapfilling)
H2O + NADP + Butanal <=> NADPH + 2 H+ + Butyrate (rxn36389; gapfilling)
H2O + NADP + (Z)-2-buten-1-ol => NADPH + 2 H+ + Butyrate (rxn36390; gapfilling)
H2O + NAD + (Z)-2-buten-1-ol => NADH + 2 H+ + Butyrate (rxn36391; gapfilling)
H2O + NADP + isobutanal <=> NADPH + 2 H+ + Butyrate (rxn36392; gapfilling)
H2O + NAD + isobutanal <=> NADH + 2 H+ + Butyrate (rxn36393; gapfilling)
H2O + NADP + (Z)-but-2-enal => NADPH + Butyrate (rxn36394; gapfilling)
H2O + NAD + (Z)-but-2-enal => NADH + Butyrate (rxn36395; gapfilling)
H2O + NADP + 3-Hexenal => NADPH + Hexanoate (rxn36396; gapfilling)
H2O + NAD + 3-Hexenal => NADH + Hexanoate (rxn36397; gapfilling)
H2O + NADP + docosanal <=> NADPH + 14 H+ + Docosahexaenoic acid (rxn36406; gapfilling)
H2O + NAD + docosanal <=> NADH + 14 H+ + Docosahexaenoic acid (rxn36407; gapfilling)
H2O + NADP + 9-octadecenal <=> NADPH + 6 H+ + (Z,Z)-9,12-Octadecadienoic acid (rxn36408; gapfilling)
H2O + NAD + 9-octadecenal <=> NADH + 6 H+ + (Z,Z)-9,12-Octadecadienoic acid (rxn36409; gapfilling)
H2O + NADP + docosanal => NADPH + 12 H+ + (2E,4E,6E,8E,10E)-docosapentaenoic acid (rxn36410; gapfilling)
H2O + NAD + docosanal => NADH + 12 H+ + (2E,4E,6E,8E,10E)-docosapentaenoic acid (rxn36411; gapfilling)
H2O + NADP + eicosanal <=> NADPH + 4 H+ + Icosenoic acid (rxn36414; gapfilling)
H2O + NAD + eicosanal <=> NADH + 4 H+ + Icosenoic acid (rxn36415; gapfilling)
H2O + NADP + 2 H+ + 4-isopropylcyclohexenecarbaldehyde <=> NADPH + Decanoate (rxn36440; gapfilling)
H2O + NAD + 2 H+ + 4-isopropylcyclohexenecarbaldehyde <=> NADH + Decanoate (rxn36441; gapfilling)
NADPH + 8 H+ + 9,12-(Z,Z)-octadecadien-6-ynoate => H2O + NADP + 9-octadecenal (rxn36446; gapfilling)
NADH + 8 H+ + 9,12-(Z,Z)-octadecadien-6-ynoate => H2O + NAD + 9-octadecenal (rxn36447; gapfilling)
NADPH + 10 H+ + 9,12,15-(Z,Z,Z)-octadecatrien-6-ynoate => H2O + NADP + 9-octadecenal (rxn36450; gapfilling)
NADH + 10 H+ + 9,12,15-(Z,Z,Z)-octadecatrien-6-ynoate => H2O + NAD + 9-octadecenal (rxn36451; gapfilling)
H2O + NADP + 9-octadecenal <=> NADPH + 2 H+ + Elaidinsaure (rxn36452; gapfilling)
H2O + NAD + 9-octadecenal <=> NADH + 2 H+ + Elaidinsaure (rxn36453; gapfilling)
H2O + NADP + 9-octadecenal <=> NADPH + 4 H+ + 18:2delta9cis,12trans (rxn36456; gapfilling)
H2O + NAD + 9-octadecenal <=> NADH + 4 H+ + 18:2delta9cis,12trans (rxn36457; gapfilling)
H2O + NADP + 9-octadecenal => NADPH + 6 H+ + calendate (rxn36458; gapfilling)
H2O + NAD + 9-octadecenal => NADH + 6 H+ + calendate (rxn36459; gapfilling)
H2O + NADP + 9-octadecenal => NADPH + 6 H+ + alpha-Eleostearic acid (rxn36462; gapfilling)
H2O + NAD + 9-octadecenal => NADH + 6 H+ + alpha-Eleostearic acid (rxn36463; gapfilling)
H2O + NADP + 9-octadecenal <=> NADPH + 2 H+ + Petroselinic acid (rxn36464; gapfilling)
H2O + NAD + 9-octadecenal <=> NADH + 2 H+ + Petroselinic acid (rxn36465; gapfilling)